# GLP2R-RAMP1 complex

Organism: Homo sapiens
Source: CORUM
Cell line: COS-7 cells; HEK293A cells
Purification: bioluminescence resonance energy transfer; immunostaining
Reference: PMID 35256936

Receptor activity-modulating proteins (RAMPs) are accessory molecules that form complexes with specific G protein-coupled receptors (GPCRs) and modulate their functions. RAMPs modulate both G protein dependent and independent signal transduction among the glucagon receptor family members in a receptor-specific manner (PMID: 35256936).

Subunits (2):
- RAMP1 (receptor activity modifying protein 1): Receptor activity-modifying protein 1
- GLP2R (glucagon like peptide 2 receptor): Glucagon-like peptide 2 receptor

Functions: G-protein alpha-subunit binding; G protein-coupled receptor signaling pathway; cAMP-mediated signaling; arrestin family protein binding
